Isopentenyl diphosphate biosynthesis via DXP pathway in Pediococcus pentosaceus (strain ATCC 25745 / CCUG 21536 / LMG 10740 / 183-1w)

Class: Isoprenoid biosynthesis

Sub-pathway: isopentenyl diphosphate from 1-deoxy-D-xylulose 5-phosphate
Step 3 of 6: 4-diphosphocytidyl-2-C-methyl-D-erythritol kinase, gene ispE (PEPE_0271), UniProt Q03HF4, EC 2.7.1.148
  4-CDP-2-C-methyl-D-erythritol + ATP = 4-CDP-2-C-methyl-D-erythritol 2-phosphate + ADP + H(+) [RHEA:18437]
  Evidence for the pathway: by sequence model
